MNXR122357: RXN-8524.c

Reaction: palustradiene-diol + NADP(+) + H2O = H(+) + O2 + NADPH + Palustradienol
Mass and charge balanced.
EC numbers: 1.14.13; 1.14.13.-

The same reaction in each source database:
- MetaCyc RXN-8524: H+ + palustradienol + NADPH + dioxygen => palustradiene-diol + NADP+ + H2O
- ModelSEED rxn24981 (RXN-8524.c): NADPH + O2 + H+ + Palustradienol = H2O + NADP + palustradiene-diol
